Caption: Toll pathway in adult Drosophila melanogaster. Signaling through Toll involves the receptor/adaptor complex, composed of three death-domain-containing proteins, MyD88, Tube, and Pelle. The trimeric complex assembles around the bipartite DD of Tube. It is unclear how the signal is transduced from the complex to Cactus, a homolog of IkB. Phosphorylated Cactus is degraded after polyubiquitination by the proteasome. The liberated DIF is translocated to the nucleus and binds to NF-κB response elements, inducing the expression of hundreds of genes, namely those encoding antimicrobial peptides, such as drosomycin.
Paper: NF-κB in the Immune Response of Drosophila. Charles Hetru, et al. Cold Spring Harb Perspect Biol. 2009 Dec;1(6):a000232. PMC2882123, F6
Pathway figure: Toll pathway in adult Drosophila melanogaster
